MNXR119369: reaction in the MetaNetX namespace

Reaction: ent-3beta-hydroxy-cassa-12,15-diene-11-one + 2 an oxidized flavin + 3 H2O = ent-cassa-12,15-dien-3beta-ol + 2 a reduced flavin + 2 O2
Not balanced or not checked.
Compounds:
- ent-3beta-hydroxy-cassa-12,15-diene-11-one (MNXM116119; metacycM:CPD-16675), C20H30O2, charge 0, SMILES C=CC1=CC(=O)[C@@H]2C(CC[C@@H]3C(C)(C)[C@H](O)CC[C@@]23C)[C@@H]1C
- an oxidized flavin (MNXM729100; chebi:60531), C12H8N4O2*, charge -1, SMILES [*]N1C2=CC(C)=C(C)C=C2N=C2C(=O)[N-]C(=O)N=C21
- H2O (WATER; mnx:WATER), H2O, charge 0, SMILES [H]O[H]
- ent-cassa-12,15-dien-3beta-ol (MNXM125262; metacycM:CPD-16689), C20H32O, charge 0, SMILES C=CC1=CC[C@@H]2[C@H](CCC3C(C)(C)[C@H](O)CC[C@]32C)[C@@H]1C
- a reduced flavin (MNXM728238; chebi:62787), C12H11N4O2*, charge 0, SMILES [*]N1C2=CC(C)=C(C)C=C2NC2=C1NC(=O)NC2=O
- O2 (MNXM735438; chebi:15379), O2, charge 0, SMILES O=O
EC numbers: 1.14.14

The same reaction in each source database:
- MetaCyc RXN-15445: ent-cassa-12,15-dien-3beta-ol + 2 dioxygen + 2 a reduced [NADPH-hemoprotein reductase] => ent-3beta-hydroxy-cassa-12,15-diene-11-one + 3 H2O + 2 an oxidized [NADPH-hemoprotein reductase]
